hydroxymethylbilane synthase (EC 2.5.1.61): catalytic mechanism

hydroxymethylbilane synthase (HemC) is involved in the tetrapolymerisation of porphobilinogen into the hydroxymethylbilane pre-uroporphyrinogen. It catalyses the reaction in a series of stepwise additions of pyrrolylmethyl groups until a hexapyrrole is present at the active centre. The terminal tetrapyrrole is then hydrolysed to yield the product, leaving a cysteine-bound dipyrrole on which assembly continues.
Reference protein: Porphobilinogen deaminase, hemC (P06983) of Escherichia coli (strain K12)
Reaction: water (CHEBI:15377) + 4 porphobilinogen(1-) (CHEBI:58126) => preuroporphyrinogen(8-) (CHEBI:57845) + 4 ammonium (CHEBI:28938)

Mechanism proposal 1 (rating 3 of 3): The enzyme works by stepwise addition of pyrrolylmethyl groups until a hexapyrrole is present at the active centre. A single cycle involved the abstraction of a proton from porphobilinogen substrate by Asp84 to eliminate ammonia and produce the reactive azafulvene intermediate. Asp84 deprotonates the dipyrromethane cofactor, which causes rearrangement of the double bonds an addition to the azafulvene intermediate in a nucleophilic manner. Asp84 deprotonates C4 of the intermediate, causing double bond rearrangement to produce the cofactor elongated by one pyrrole unit. This occurs a further three times. The terminal tetrapyrrole is then hydrolysed to yield the product, leaving a cysteine-bound dipyrrole on which assembly continues.
Step 1. Asp84 deprotonates the porphobilinogen substrate, which causes rearrangement of the double bonds to eliminate ammonia and form the reactive azafulvene intermediate.
Step 2. Asp84 deprotonates the dipyrromethane cofactor, which causes rearrangement of the double bonds an addition to the azafulvene intermediate in a nucleophilic manner.
Step 3. Asp84 deprotonates C4 of the intermediate, causing double bond rearrangement to produce the cofactor elongated by one pyrrole unit.
Step 4. Asp84 deprotonates the porphobilinogen substrate, which causes rearrangement of the double bonds to eliminate ammonia and form the reactive azafulvene intermediate.
Step 5. Asp84 deprotonates the dipyrromethane cofactor, which causes rearrangement of the double bonds an addition to the azafulvene intermediate in a nucleophilic manner.
Step 6. Asp84 deprotonates C4 of the intermediate, causing double bond rearrangement to produce the cofactor elongated by one pyrrole unit.
Step 7. Asp84 deprotonates the porphobilinogen substrate, which causes rearrangement of the double bonds to eliminate ammonia and form the reactive azafulvene intermediate.
Step 8. Asp84 deprotonates the dipyrromethane cofactor, which causes rearrangement of the double bonds an addition to the azafulvene intermediate in a nucleophilic manner.
Step 9. Asp84 deprotonates C4 of the intermediate, causing double bond rearrangement to produce the cofactor elongated by one pyrrole unit.
Step 10. Asp84 deprotonates the porphobilinogen substrate, which causes rearrangement of the double bonds to eliminate ammonia and form the reactive azafulvene intermediate.
Step 11. Asp84 deprotonates the dipyrromethane cofactor, which causes rearrangement of the double bonds an addition to the azafulvene intermediate in a nucleophilic manner.
Step 12. Asp84 deprotonates C4 of the intermediate, causing double bond rearrangement to produce the cofactor elongated by one pyrrole unit.
Step 13. Asp84 deprotonates N of the second pyrrole in the chain, causing double bond rearrangement to protonate the chain at the C4 position, this proton comes from a bound water molecule.
Step 14. The hydroxide initiates a nucleophilic attack on the intermediate in an substitution reaction. The cofactor is re-protonated from Asp84
Chemical components: native state of cofactor regenerated, aromatic bimolecular nucleophilic substitution, intermediate terminated, overall product formed, native state of enzyme regenerated, proton relay, aromatic bimolecular nucleophilic addition, deamination, cofactor used, aromatic bimolecular elimination, overall reactant used, intermediate formation, proton transfer
References: Structure of porphobilinogen deaminase reveals a flexible multidomain polymerase with a single catalytic site (PMID:1522882); Evidence for participation of aspartate-84 as a catalytic group at the active site of porphobilinogen deaminase obtained by site-directed mutagenesis of the hemC gene from Escherichia coli (PMID:8117733); Discovery that the assembly of the dipyrromethane cofactor of porphobilinogen deaminase holoenzyme proceeds initially by the reaction of preuroporphyrinogen with the apoenzyme (PMID:8687374); Structural insights into E. coli porphobilinogen deaminase during synthesis and exit of 1-hydroxymethylbilane. (PMID:24603363); Insights into the mechanism of pyrrole polymerization catalysed by porphobilinogen deaminase: high-resolution X-ray studies of the Arabidopsis thaliana enzyme. (PMID:23519422)

Catalytic residues:
- Arg131 (Arg131 in PDB 1gtk chain A, CATH 3.40.190.10): activator, electrostatic stabiliser, hydrogen bond donor
- Cys242 (Cys242 in PDB 1gtk chain A, CATH 3.30.160.40): covalently attached
- Arg132 (Arg132 in PDB 1gtk chain A, CATH 3.40.190.10): activator, electrostatic stabiliser, hydrogen bond donor
- Lys83 (Lys83 in PDB 1gtk chain A, CATH 3.40.190.10): activator, electrostatic stabiliser, hydrogen bond donor
- Asp84 (Asp84 in PDB 1gtk chain A, CATH 3.40.190.10): hydrogen bond acceptor, hydrogen bond donor, proton acceptor, proton donor, proton relay
- Arg149 (Arg149 in PDB 1gtk chain A, CATH 3.40.190.10): activator, electrostatic stabiliser
- Arg155 (Arg155 in PDB 1gtk chain A, CATH 3.40.190.10): activator, electrostatic stabiliser
